Measured equilibrium constants and enthalpies of enzyme-catalysed reactions
UDP-glucose + D-glucose 6-phosphate = UDP + alpha,alpha'-trehalose 6-phosphate
  Cabib E.; Leloir L.F.; J. Biol. Chem.; 231 259 (1958). Method: enzymatic assay and spectrophotometry.
  - K' 40, T 310.15 K, pH 6.1, rating C

Thermodynamics of the reactions of ,-trehalose-phosphate synthase (UDP-forming) (EC 2.4.1.15), NIST TECRDB.